Enzyme: acetolactate synthase
EC 2.2.1.6
Class: Transferases > Transferring aldehyde or ketonic groups > Transketolases and transaldolases
Systematic name: pyruvate:pyruvate acetaldehydetransferase (decarboxylating)
Also called: alpha-acetohydroxy acid synthetase; alpha-acetohydroxyacid synthase; alpha-acetolactate synthase; alpha-acetolactate synthetase; acetohydroxy acid synthetase; acetohydroxyacid synthase; acetolactate pyruvate-lyase (carboxylating); acetolactic synthetase

Reaction:
2 pyruvate = 2-acetolactate + CO2

Reactions in KEGG:
Pyruvate + Thiamin diphosphate <=> 2-(alpha-Hydroxyethyl)thiamine diphosphate + CO2 (R00014)
2-Acetolactate + Thiamin diphosphate <=> 2-(alpha-Hydroxyethyl)thiamine diphosphate + Pyruvate (R03050)
(S)-2-Acetolactate + Thiamin diphosphate <=> 2-(alpha-Hydroxyethyl)thiamine diphosphate + Pyruvate (R04672)
2-Oxobutanoate + 2-(alpha-Hydroxyethyl)thiamine diphosphate <=> (S)-2-Aceto-2-hydroxybutanoate + Thiamin diphosphate (R04673)
Pyruvate + 2-Oxobutanoate <=> (S)-2-Aceto-2-hydroxybutanoate + CO2 (R08648)
2-Acetolactate + CO2 <=> 2 Pyruvate (R00006)
(S)-2-Acetolactate + CO2 <=> 2 Pyruvate (R00226)

Substrates:
pyruvate

Products:
2-acetolactate; CO2

Pathways:
Valine, leucine and isoleucine biosynthesis (map00290)
Butanoate metabolism (map00650)
C5-Branched dibasic acid metabolism (map00660)
Pantothenate and CoA biosynthesis (map00770)
Metabolic pathways (map01100)
Biosynthesis of secondary metabolites (map01110)

Comment:
This enzyme requires thiamine diphosphate. The reaction shown is in the pathway of biosynthesis of valine; the enzyme can also transfer the acetaldehyde from pyruvate to 2-oxobutanoate, forming 2-ethyl-2-hydroxy-3-oxobutanoate, also known as 2-aceto-2-hydroxybutanoate, a reaction in the biosynthesis of isoleucine.

Orthologs:
acetolactate synthase I/II/III large subunit (ilvB, ilvG, K01652): budding yeast ILV2; Arabidopsis CSR1; E. coli ilvI, ilvB
acetolactate synthase II small subunit (ilvM, K11258): E. coli ilvM
acetolactate synthase I/III small subunit (ilvH, ilvN, K01653): budding yeast ILV6; Arabidopsis AT2G31810, VAT1; E. coli ilvH, ilvN

History:
EC 2.2.1.6 created 1972 as EC 4.1.3.18, transferred 2002 to EC 2.2.1.6

References:
BAUERLE RH et al. CONTROL OF ISOLEUCINE, VALINE AND LEUCINE BIOSYNTHESIS. II. ENDPRODUCT INHIBITION BY VALINE OF ACETOHYDROXY ACID SYNTHETASE IN SALMONELLA TYPHIMURIUM. Biochim Biophys Acta 92:142-9 (1964) PMID:14243762
Huseby NE et al. The pH 6 acetolactate-forming enzyme from Aerobacter aerogenes. Subunit structure. Eur J Biochem 20:209-14 (1971) PMID:5560406
Stormer FC et al. The pH 6 acetolactate-forming enzyme from Aerobacter aerogenes. Molecular properties. Eur J Biochem 10:251-60 (1969) PMID:5823101
Barak Z et al. Physiological implications of the specificity of acetohydroxy acid synthase isozymes of enteric bacteria. J Bacteriol 169:3750-6 (1987) PMID:3301814
